MNXR161363: Phospholipid: diacylglycerol acyltransferase (16:1(9Z)/16:1(9Z)/18:3(6Z,9Z,12Z))

Reaction: 1-22:6(4Z,7Z,10Z,13Z,16Z,19Z)-2-lysophosphatidylcholine + Triacylglycerol (16:1(9Z)/16:1(9Z)/18:3(6Z,9Z,12Z)) = Phosphatidylcholine(22:6(4Z,7Z,10Z,13Z,16Z,19Z)/18:3(6Z,9Z,12Z)) + 1,2-Diacyl-sn-glycerol (dihexadec-9-enoyl, n-C16:1)
Not balanced or not checked.
Compounds:
- 1-22:6(4Z,7Z,10Z,13Z,16Z,19Z)-2-lysophosphatidylcholine (MNXM1091655; biggM:1agpc226)
- Triacylglycerol (16:1(9Z)/16:1(9Z)/18:3(6Z,9Z,12Z)) (MNXM1094198; biggM:tag1619Z1619Z183n6)
- Phosphatidylcholine(22:6(4Z,7Z,10Z,13Z,16Z,19Z)/18:3(6Z,9Z,12Z)) (MNXM1093816; biggM:pc226n3183n6)
- 1,2-Diacyl-sn-glycerol (dihexadec-9-enoyl, n-C16:1) (MNXM3774; biggM:12dgr161), C35H64O5, charge 0, SMILES CCCCCCC=CCCCCCCCC(=O)OCC(CO)OC(=O)CCCCCCCC=CCCCCCC

The same reaction in each source database:
- BiGG PLDAGAT_HDE_HDE_GLNA_PC_8_c (Phospholipid: diacylglycerol acyltransferase (16:1(9Z)/16:1(9Z)/18:3(6Z,9Z,12Z))): 1-22:6(4Z,7Z,10Z,13Z,16Z,19Z)-2-lysophosphatidylcholine + Triacylglycerol (16:1(9Z)/16:1(9Z)/18:3(6Z,9Z,12Z)) = 1,2-Diacyl-sn-glycerol (dihexadec-9-enoyl, n-C16:1) + Phosphatidylcholine(22:6(4Z,7Z,10Z,13Z,16Z,19Z)/18:3(6Z,9Z,12Z))
